OptFlux repository model iAL1006: Exchange reactions
Organism: an organism that the file does not name
156 reactions.

Boundary reactions, extracellular, enters the system: laurate_C12H24O2; L-valine_C5H11NO2; anthranilate_C7H7NO2; ethylnitronate_C2H4NO2; xanthine_C5H4N4O2; butyrate_C4H8O2; L-arabinitol_C5H12O5; glycolate_C2H4O3; D-glucose_C6H12O6; oxaloacetate_C4H4O5; xylans_C5H8O4; ethanol_C2H6O; heptadecenoate_C17H31O2; cellobiose_C12H22O11; fumarate_C4H4O4; D-mannitol_C6H14O6; L-isoleucine_C6H13NO2; chitobiose_C16H28N2O11; L-alanine_C3H7NO2; chitosan_C6H11NO4; uridine_C9H12N2O6; L-glutamine_C5H10N2O3; glycogen_C6H10O5; octadecadienoate_C18H31O2; sulfite_H2O3S; guanine_C5H5N5O; isocitrate_C6H8O7; L-methionine_C5H11NO2S; alpha-L-arabinan_C5H8O4; 4-aminobenzoate_C7H7NO2; glutathione_C10H17N3O6S; L-arginine_C6H14N4O2; L-citrulline_C6H13N3O3; gamma-aminobutyrate_C4H9NO2; propionate_C3H6O2; 4-hydroxyphenoxyacetate_C8H8O4; quinolinate_C7H5NO4; heptanoate_C7H14O2; L-asparagine_C4H8N2O3; D-galactose_C6H12O6; D-arabinitol_C5H12O5; N-acetyl-D-glucosamine_C8H15NO6; phenylacetate_C8H8O2; L-proline_C5H9NO2; (S)-malate_C4H6O5; D-xylose_C5H10O5; mannans_C6H10O5; beta-alanine_C3H7NO2; hexadecadienoate_C16H27O2; pyruvate_C3H4O3; valerate_C5H10O2; L-arabinose_C5H10O5; octadecatrienoate_C18H29O2; sulfate_H2O4S; phosphate_H3O4P; sulfur_S; L-ribulose_C5H10O5; L-homocysteine_C4H9NO2S; urea_CH4N2O; L-sorbose_C6H12O6; octanoate_C8H16O2; starch_C6H10O5; maltotriose_C18H32O16; myristate_C14H28O2; melibiose_C12H22O11; L-leucine_C6H13NO2; thiamin_C12H17N4OS; L-histidine_C6H9N3O2; choline_C5H14NO; L-cysteine_C3H7NO2S; L-serine_C3H7NO3; phenoxyacetate_C8H8O3; O2_O2; succinate_C4H6O4; hypoxanthine_C5H4N4O; nitrite_HNO2; chitin_C8H13NO5; L-phenylalanine_C9H11NO2; glycerol_C3H8O3; sucrose_C12H22O11; oxalate_C2H2O4; H2O2_H2O2; D-ribose_C5H10O5; D-arabinose_C5H10O5; L-glutamate_C5H9NO4; glycine_C2H5NO2; L-threonine_C4H9NO3; pentadecanoate_C15H29O2; stearate_C18H36O2; alpha-D-glucose_C6H12O6; formate_CH2O2; beta-D-glucose_C6H12O6; H2S_H2S; hexadecenoate_C16H29O2; maltose_C12H22O11; adenine_C5H5N5; L-tyrosine_C9H11NO3; cytosine_C4H5N3O; L-tryptophan_C11H12N2O2; D-glucosamine_C6H13NO5; L-2-aminoadipate_C6H11NO4; D-fructose_C6H12O6; NH3_H3N; cellobiono-1,5-lactone_C12H20O11; nitrate_NO3; lactose_C12H22O11; nonanoate_C9H18O2; decanoate_C10H20O2; myo-inositol_C6H12O6; FMN_C17H21N4O9P; L-iditol_C6H14O6; raffinose_C18H32O16; nicotinamide_C6H6N2O; 1,3-beta-D-glucan_C6H10O5; L-lysine_C6H14N2O2; methanol_CH4O; palmitate_C16H32O2; heptadecanoate_C17H34O2; cellulose_C6H10O5; pimelate_C7H12O4; D-mannose_C6H12O6; D-glucono-1,5-lactone_C6H10O6; alpha,alpha-trehalose_C12H22O11; octadecenoate_C18H33O2; cyanate_CHNO; uracil_C4H4N2O2; acetate_C2H4O2; (S)-lactate_C3H6O3; icosanoate_C20H40O2; 2-oxoglutarate_C5H6O5; hexanoate_C6H12O2; L-aspartate_C4H7NO4; L-ornithine_C5H12N2O2; xylitol_C5H12O5.
Boundary reactions, cytosol, enters the system: nicotinate_C6H5NO2.
Boundary reactions, extracellular, leaves the system: H2O_H2O; isopenicillin N_C14H21N3O6S; L-cystine_C6H12N2O4S2; octanoylpenicillin_C16H26N2O4S; 4-hydroxyphenoxymethylpenicillin_C16H18N2O6S; 2-hydroxybenzylpenicillin_C16H18N2O5S; benzylpenicilloic acid_C16H20N2O5S; urea_CH4N2O; phenoxymethylpenicillin_C16H18N2O5S; phenoxymethylpenicilloic acid_C16H20N2O6S; 8-hydroxypenillic acid_C9H12N2O5S; benzylpenicillin_C16H18N2O4S; CO2_CO2; L-dopaquinone_C9H9NO4; 6-oxopiperidine-2-carboxylate_C6H9NO3; 6-aminopenicillanate_C8H12N2O3S; hexanoylpenicillin_C14H22N2O4S; citrate_C6H8O7; N-[L-5-amino-5-carboxypentanoyl]-L-cysteinyl-D-valine_C14H25N3O6S; D-gluconate_C6H12O7; biomass.